Reaction: H(+) [side 1] + ADP [side 1] + 1-Linoleoylglycerophosphoethanolamine (Delta 9,12) [side 2] + phosphate [side 1] = ATP [side 1] + 1-Linoleoylglycerophosphoethanolamine (Delta 9,12) [side 1] + H2O [side 1]
Mass and charge balanced. Transport between compartments.
Compounds:
- H(+) (MNXM1; mnx:PROTON), H, charge 1, SMILES [H+]
- ADP (MNXM40333; chebi:456216), C10H12N5O10P2, charge -3, SMILES NC1=NC=NC2=C1N=CN2[C@@H]1O[C@H](COP(=O)([O-])OP(=O)([O-])[O-])[C@@H](O)[C@H]1O
- 1-Linoleoylglycerophosphoethanolamine (Delta 9,12) (MNXM744829; biggM:pelinl_hs), C23H44NO7P, charge 0, SMILES CCCCC/C=C/C/C=C/CCCCCCCC(=O)OCC(O)COP(=O)(O)OCCN
- phosphate (MNXM9; chebi:43474), HO4P, charge -2, SMILES [H]OP(=O)([O-])[O-]
- ATP (MNXM3; chebi:30616), C10H12N5O13P3, charge -4, SMILES NC1=NC=NC2=C1N=CN2[C@@H]1O[C@H](COP(=O)([O-])OP(=O)([O-])OP(=O)([O-])[O-])[C@@H](O)[C@H]1O
- H2O (WATER; mnx:WATER), H2O, charge 0, SMILES [H]O[H]

The same reaction in each source database:
- BiGG: ADP C10H12N5O10P2 [cytosol] + H+ [cytosol] + Phosphate [cytosol] + 1-Linoleoylglycerophosphoethanolamine (Delta 9,12) [extracellular] = ATP C10H12N5O13P3 [cytosol] + H2O H2O [cytosol] + 1-Linoleoylglycerophosphoethanolamine (Delta 9,12) [cytosol]

Names: Transport of 1-Linoleoylglycerophosphoethanolamine (Delta 9, 12)

Source identifiers: BiGG PELINL_HSABCt
MetaNetX MNXR160507
